T-box(Val) regulon
Geobacillus kaustophilus HTA426, RegPrecise 3

Biological process: Amino acid metabolism
Effector: Val-tRNA
Regulator family: RF00230
Regulog: T-box(Val) - Bacillales
Regulator type: RNA regulatory element
Size: 1 genes in 1 operons
Method: comparative genomics reconstruction; positions are relative to the first gene's start codon

Regulated operons:
- valS. Element: GACAAAAGCGAAGAC... at -337 (score 116.8). Genes: valS (GK2638): Valyl-tRNA synthetase (EC 6.1.1.9).
